(2R,3R)-3-methylornithine (cpd24167) in ModelSEED biochemistry

formula C6H15N2O2, charge 1, mass 146.0; SMILES C[C@H](CC[NH3+])[C@@H]([NH3+])C(=O)[O-]; InChIKey HYUPFEBCCJWDJX-RFZPGFLSSA-O

Synonyms: (2R,3R)-2,5-diammonio-3-methylpentanoate; (2R,3R)-2,5-diazaniumyl-3-methylpentanoate; (3R)-3-methyl-D-ornithine; (3R)-3-Methyl-D-ornithine

KEGG C20277; MetaCyc CPD-14086; ChEBI 64642

Formed in:
- L-Lysine <=> (2R,3R)-3-methylornithine (rxn19159, EC 5.4.99.58)
Consumed in:
- ATP + L-Lysine + (2R,3R)-3-methylornithine <=> ADP + Phosphate + H+ + (2R,3R)-3-methylornithinyl-N6-lysine (rxn23366)
- ATP + L-Lysine + (2R,3R)-3-methylornithine <=> Products of ATP breakdown + (2R,3R)-3-methylornithinyl-N6-lysine (rxn39966)